MetaCyc pathway: chlorate reduction

2 reactions in ModelSEED biochemistry, ordered through shared intermediates.

1. rxn06953 | chloride:oxygen oxidoreductase | O2 + Cl- <=> Chlorite | EC 1.13.11.49
2. rxn17369 | chlorite:acceptor oxidoreductase | Chlorate + Donor-H2 <=> H2O + H+ + Chlorite + Acceptor | EC 1.97.1.1

Classes: Anaerobic Respiration; ; Generation of Precursor Metabolite and Energy